L-methionine biosynthesis via de novo pathway in Shigella boydii serotype 4 (strain Sb227)

Class: Amino-acid biosynthesis

Sub-pathway: L-methionine from L-homocysteine (MetE route)
Step 1 of 1: 5-methyltetrahydropteroyltriglutamate--homocysteine methyltransferase, gene metE (SBO_3841), UniProt Q31UF9, EC 2.1.1.14
  5-methyltetrahydropteroyltri-L-glutamate + L-homocysteine = tetrahydropteroyltri-L-glutamate + L-methionine [RHEA:21196]
  Cofactors: Zn(2+)
  Function: Catalyzes the transfer of a methyl group from 5-methyltetrahydrofolate to homocysteine resulting in methionine formation.
  Evidence for the pathway: by sequence model

Sub-pathway: O-succinyl-L-homoserine from L-homoserine
Step 1 of 1: Homoserine O-succinyltransferase, gene metAS (SBO_4033), UniProt Q31TY9, EC 2.3.1.46
  L-homoserine + succinyl-CoA = O-succinyl-L-homoserine + CoA [RHEA:22008]
  Location: Cytoplasm
  Evidence for the pathway: by sequence model
